Regulation of apoptosis involved in tissue homeostasis enabled by septin2 Drer
GO-CAM causal activity model. Organism: Danio rerio.

Activities:
1. activity of septin2 [PMID 35460543]
   is causally upstream of or within regulation of apoptosis involved in tissue homeostasis [PMID 35460543]

Gene products: septin2